GP6 (glycoprotein VI (platelet))
Signalling relations curated in SPIKE. Organism: Homo sapiens.

Member of: GP VI : Fc Epsilon R1 gamma complex (complex)
Interacts with: FYN (IP) [PMID 16713569]; CALM3 [PMID 12594225]